Id3 (MGI:MGI:96398)
GO-CAM causal activity model. Organism: Mus musculus.

Annotated activities:
- Id3 has leptomycin B binding [direct assay: PMID 23523789]
- Id3 acts causally upstream of or within epithelial cell differentiation (occurs in cochlea; results in acquisition of features of epithelial cell) [direct assay: PMID 16407553]
- Id3 acts causally upstream of or within heart development (results in development of heart) [genetic interaction: PMID 15472070]
- Id3 acts causally upstream of or within negative regulation of osteoblast differentiation [genetic interaction: PMID 15161906]
- Id3 acts causally upstream of or within negative regulation of transcription by RNA polymerase II [direct assay: PMID 2000388]
- Id3 acts causally upstream of or within cellular response to leptomycin B [direct assay: PMID 23523789]
- Id3 acts causally upstream of or within negative regulation of gene expression [direct assay: PMID 23523789]
- Id3 has protein binding; input Tcf4 [physical interaction: PMID 8999959]
- Id3 has protein binding; input Larp6 [physical interaction: PMID 19096764]
- Id3 has protein domain specific binding [direct assay: PMID 2000388]
Other statements:
- Id3 (located in cytoplasm (part of immature Schwann cell; part of sciatic nerve)) [direct assay: PMID 9418957]
- Id3 (located in cytoplasm (part of myelinating Schwann cell; part of sciatic nerve)) [direct assay: PMID 9418957]
- Id3 (located in cytoplasm) [direct assay: PMID 8083744]
- Id3 (located in nucleus) [mutant phenotype: PMID 23523789]